Pathway figure: The major neuroendocrine and autonomic pathways that regulate secondary immune organs are illustrated
Paper: Sympathetic Nerve Hyperactivity in the Spleen: Causal for Nonpathogenic-Driven Chronic Immune-Mediated Inflammatory Diseases (IMIDs)?. Denise L. Bellinger, et al. Int J Mol Sci. 2018 Apr;19(4):1188. PMC5979464, F1
Text mining of the figure suggests these Homo sapiens genes: CRH, CORT, GALT

Caption: The major neuroendocrine and autonomic pathways that regulate secondary immune organs are illustrated. They include two neuroendocrine pathways, (1) the hypothalamic–pituitary–adrenal axis (HPA) and (2) the sympatho-adrenal medullary (SAM) axis, and two “hardwired” autonomic circuits, (3) the sympathetic nervous system (SNS) and (4) the parasympathetic nervous system (PaSNS). (1) The HPA axis is a feedback system whereby corticotropin-releasing hormone (CRH) is released from neurons in the hypothalamus that project their axons into the anterior pituitary. The release of CRH stimulates the secretion of adrenocorticotropic hormone (ACTH) into the circulation. ACTH stimulates the release of corticosterone (CORT) into the bloodstream. Circulating CORT has systemic effects including effects on secondary immune organs or tissues (Spleen, lymph nodes and gut-associated lymphoid tissue (GALT) are shown in the illustration). (2) In the SAM axis, preganglionic sympathetic neurons secrete acetylcholine in the adrenal medulla, which stimulates the release of catecholamines, predominantly epinephrine (EPI) and, to a much lesser extent, norepinephrine (NE), into the circulation, such as the HPA axis. Circulating NE/EPI can potentiate the actions of sympathetic nerves acting at adrenergic receptors in immune organs. (3) The SNS circuit to the spleen and LNs is a two-neuron chain (green neurons), with preganglionic cholinergic sympathetic neurons innervating postganglionic neurons whose nerve terminals end in the spleen and lymph nodes. The major neurotransmitter of postganglionic neurons is norepinephrine (NE). In secondary lymphoid organs, such as LNs and spleen, NE binds to adrenergic receptors expressed on immune cells, vasculature and connective tissue cells. Ligand binding to adrenergic receptors regulates the cellular responses of the immune cells that express these receptors. The predominant adrenergic receptor subtype expressed on spleen cells is the β2-adrenergic receptor. (4) The PaSNS is also a two-neuron chain (yellow neurons) of efferent nerves that supply the viscera, in particular the gut. Preganglionic neurons reside in the brainstem (medulla) and exit the central nervous system (CNS) as cranial nerves that end upon postganglionic neurons, most often embedded in the visceral organs they supply. Depicted here is the parasympathetic supply to gut-associated lymphoid tissue (GALT). There is no definitive evidence that the PaSNS innervates the spleen, but the vagus nerve clearly can influence immune responses in the spleen—most likely via the migration of vagally influenced immune cells in the gut that migrate to the spleen. The up or down arrows shown next to these regulatory pathways indicate the most common direction of change in the activity of that pathway in most of the prevalent immune-mediated inflammatory diseases, including rheumatoid arthritis.
